Aldosterone and cardiovascular disease: the heart of the matter
Aldosterone and cardiovascular disease: the heart of the matter. B. Julie He, et al. Trends Endocrinol Metab. ;24(1):21-30. PMC3532553, F1

The renin-angiotensin-aldosterone system (RAAS) is a multisystem, endocrine cascade that regulates electrolyte homeostasis and blood pressure through actions on the kidney and heart. RAAS overactivation is pathologic, and multiple pharmacologic agents have been devised, both in experimental phase (white ovals) and in clinical use (shaded ovals), to target various levels of RAAS activation. Heart failure treatment is multimodal with combinatorial pharmacologic agents including inhibitors of RAAS as well as of other neuroendocrine systems that become pathologically overactivated in heart disease. Aldosterone is the terminal effector of the RAAS pathway, and advantages of targeting aldosterone synthesis or its receptor activation include specificity and avoidance of the aldosterone escape phenomenon. While the two mineralocorticoid receptor blockers (MRBs), spironolactone and eplerenone, have emerged to the front-line of heart failure therapy, the aldosterone synthase inhibitors (ASIs) such as FAD286 and LCI699 are still currently in experimental phase (). Other abbreviations: ACEI=angiotensin converting enzyme inhibitor, ARB=angiotensin receptor blocker, AT1R=angiotensin II receptor, CYP11B2=aldosterone synthase.

Candidate Homo sapiens genes, from OCR of the figure and alias matching: ROBO4, CYP11B2, ACE
